Caption: Diagram illustrating a general overview of the siRNA-mediated antiviral response in an insect cell and the points at which VSRs of insect-infecting viruses are known or thought to interfere with the pathway. Viral dsRNA triggers the siRNA pathway and is processed into siRNAs by Dcr2.The siRNAs are loaded into the RISC by Dcr2 and R2D2. The passenger strand is removed by C3PO and the guide strand is methylated by Hen1. The guide strand binds complementary viral dsRNA, which is then cleaved. FHV B2, WhNV B2, and DXV VP3 have been shown to bind small and long dsRNA, whereas DCV 1A binds only long dsRNA. HvAV-3e orf27 may competitively degrade dsRNA to prevent siRNA formation and/or loading. WhNV B2 potentially interacts with Dcr2 directly to inhibit function. CrPV 1A and Nora virus VP1 appear to directly interfere with the function of Ago2/RISC to prevent target cleavage.
Paper: Mosquito-Borne Viruses and Suppressors of Invertebrate Antiviral RNA Silencing. Scott T. O’Neal, et al. Viruses. 2014 Nov;6(11):4314-4331. PMC4246224, F1
Pathway figure: Diagram illustrating a general overview of the siRNA-mediated antiviral response in an insect cell and the points at which VSRs of insect-infecting viruses are known or thought to interfere with the pathway
